MNXR195139: peroxidase

Reaction: 2 phenoxy radical + 2 H2O = 2 phenol + H2O2
Mass and charge balanced.
Compounds:
- phenoxy radical (MNXM1133069; chebi:137811), C6H5O, charge 0, SMILES [O]C1=CC=CC=C1
- H2O (WATER; mnx:WATER), H2O, charge 0, SMILES [H]O[H]
- phenol (MNXM320; chebi:15882), C6H6O, charge 0, SMILES OC1=CC=CC=C1
- H2O2 (MNXM732620; chebi:16240), H2O2, charge 0, SMILES [H]OO[H]
EC numbers: 1.11.1.7 (peroxidase)

The same reaction in each source database:
- SABIO-RK 15752: H2O2 + 2 Phenol = 2 H2O + 2 Phenoxy radical
